Compound: Parillin
KEGG compound C08906

Properties
Formula: C51H84O22
Exact mass: 1048.5454
Mol weight: 1049.20

Classification
Phytochemical compounds > Terpenoids > Steroids > Spirostan

Cross-references
CAS: 19057-61-5
PubChem: 11098
ChEBI: 7932
KNApSAcK: C00003584
J-GLOBAL: J15.521G
